A drug

## Properties
Component: (Cinnamon branch | Cinnamon bark), Peony root, Jujube, Ginger, Glycyrrhiza, Astragalus root

## Efficacy
Anhidrotic, Antipyretic

This drug is Keishikaogito.
KEGG drug D06939

## Classification
Therapeutic category of drugs in Japan > 5  Crude drugs and Chinese medicine formulations > 52  Traditional Chinese medicines > 520  Traditional Chinese medicines > 5200  Traditional Chinese medicines
Risk category of Japanese OTC drugs > Second-class OTC drugs > TCM formulas > Keishikaogito
Traditional Chinese Medicine in Japan > Formulas > Formulas for Qi > Formulas for replenishing Qi
Traditional Chinese Medicine in Japan > Formulas > Formulas for dampness > Diuretic formulas

## Comment
Therapeutic category: 5200
Product: D06939<JP>

## Cross-references
PubChem: 51091281
